tetradecanoate + ATP + CoA = tetradecanoyl-CoA + AMP + diphosphate
Rhea reaction RHEA:33619

Participants:
- tetradecanoate: CHEBI:30807; formula C14H27O2, charge -1; SMILES CCCCCCCCCCCCCC(=O)[O-]
- ATP [ATP(4−)]: CHEBI:30616; formula C10H12N5O13P3, charge -4; SMILES Nc1ncnc2c1ncn2[C@@H]1O[C@H](COP(=O)([O-])OP(=O)([O-])OP(=O)([O-])[O-])[C@@H](O)[C@H]1O
- CoA [coenzyme A(4−)]: CHEBI:57287; formula C21H32N7O16P3S, charge -4; SMILES CC(C)(COP(=O)([O-])OP(=O)([O-])OC[C@H]1O[C@@H](n2cnc3c(N)ncnc32)[C@H](O)[C@@H]1OP(=O)([O-])[O-])[C@@H](O)C(=O)NCCC(=O)NCCS
- tetradecanoyl-CoA [myristoyl-CoA(4−)]: CHEBI:57385; formula C35H58N7O17P3S, charge -4; SMILES CCCCCCCCCCCCCC(=O)SCCNC(=O)CCNC(=O)[C@H](O)C(C)(C)COP(=O)([O-])OP(=O)([O-])OC[C@H]1O[C@@H](n2cnc3c(N)ncnc32)[C@H](O)[C@@H]1OP(=O)([O-])[O-]
- AMP [adenosine 5'-monophosphate(2−)]: CHEBI:456215; formula C10H12N5O7P, charge -2; SMILES Nc1ncnc2c1ncn2[C@@H]1O[C@H](COP(=O)([O-])[O-])[C@@H](O)[C@H]1O
- diphosphate [diphosphate(3−)]: CHEBI:33019; formula HO7P2, charge -3; SMILES O=P([O-])([O-])OP(=O)([O-])O
Reaction SMILES (left to right): CCCCCCCCCCCCCC(=O)[O-].NC1=NC=NC2=C1N=CN2[C@@H]1O[C@H](COP(=O)([O-])OP(=O)([O-])OP(=O)([O-])[O-])[C@@H](O)[C@H]1O.CC(C)(COP(=O)([O-])OP(=O)([O-])OC[C@H]1O[C@@H](N2C=NC3=C2N=CN=C3N)[C@H](O)[C@@H]1OP(=O)([O-])[O-])[C@@H](O)C(=O)NCCC(=O)NCCS>>CCCCCCCCCCCCCC(=O)SCCNC(=O)CCNC(=O)[C@H](O)C(C)(C)COP(=O)([O-])OP(=O)([O-])OC[C@H]1O[C@@H](N2C=NC3=C2N=CN=C3N)[C@H](O)[C@@H]1OP(=O)([O-])[O-].NC1=NC=NC2=C1N=CN2[C@@H]1O[C@H](COP(=O)([O-])[O-])[C@@H](O)[C@H]1O.O=P([O-])([O-])OP(=O)([O-])O
Status: approved, chemically balanced.
Gene Ontology function: GO:0004467 long-chain fatty acid-CoA ligase activity
Specific form of: a long-chain fatty acid + ATP + CoA = a long-chain fatty acyl-CoA + AMP + diphosphate (RHEA:15421)

Enzymes curated in Swiss-Prot (35 proteins, 13 organisms):
- Arabidopsis thaliana (Mouse-ear cress): 4CLL5, Peroxisomal OPC-8:0-CoA ligase 1 (Q84P21; physiological direction left-to-right; experimental; PMID:16963437, PMID:18267944); 4CLL9, 4-coumarate--CoA ligase-like 9 (Q84P23; physiological direction left-to-right; experimental; PMID:18267944); 4CLL6, 4-coumarate--CoA ligase-like 6 (Q84P24; physiological direction left-to-right; experimental; PMID:18267944); LACS7, Long chain acyl-CoA synthetase 7, peroxisomal (Q8LKS5; physiological direction left-to-right; experimental; PMID:12366803); LACS6, Long chain acyl-CoA synthetase 6, peroxisomal (Q8LPS1; physiological direction left-to-right; experimental; PMID:12366803); 4CLL7, 4-coumarate--CoA ligase-like 7 (Q9M0X9; physiological direction left-to-right; experimental; PMID:18267944)
- Escherichia coli (strain K12): fadD, Long-chain-fatty-acid--CoA ligase (P69451; physiological direction left-to-right; experimental; PMID:15213221)
- Homo sapiens (Human): ACSL3, Fatty acid CoA ligase Acsl3 (O95573; physiological direction left-to-right; by similarity); ACSL1, Long-chain-fatty-acid--CoA ligase 1 (P33121; physiological direction left-to-right; curator inference; PMID:21242590, PMID:24269233); ACSM1, Acyl-coenzyme A synthetase ACSM1, mitochondrial (Q08AH1; physiological direction left-to-right; by similarity); ACSBG1, Long-chain-fatty-acid--CoA ligase ACSBG1 (Q96GR2; physiological direction left-to-right; experimental; PMID:12975357); ACSL6, Long-chain-fatty-acid--CoA ligase 6 (Q9UKU0; physiological direction left-to-right; by similarity); ACSL5, Long-chain-fatty-acid--CoA ligase 5 (Q9ULC5; physiological direction left-to-right; by similarity)
- Mus musculus (Mouse): Acsl1, Long-chain-fatty-acid--CoA ligase 1 (P41216; physiological direction left-to-right; curator inference; PMID:21245374); Acsl5, Long-chain-fatty-acid--CoA ligase 5 (Q8JZR0; physiological direction left-to-right; by similarity); Acsm1, Acyl-coenzyme A synthetase ACSM1, mitochondrial (Q91VA0; physiological direction left-to-right; experimental; PMID:11470804); Acsl6, Long-chain-fatty-acid--CoA ligase 6 (Q91WC3; physiological direction left-to-right; by similarity); Acsbg1, Long-chain-fatty-acid--CoA ligase ACSBG1 (Q99PU5; physiological direction left-to-right; by similarity); Acsl3, Fatty acid CoA ligase Acsl3 (Q9CZW4; physiological direction left-to-right; by similarity)
- Mycobacterium avium: mig, Medium-chain acyl-CoA ligase Mig (O33855; physiological direction left-to-right; experimental; PMID:11690636, PMID:19477415)
- Mycobacterium tuberculosis (strain ATCC 25618 / H37Rv): fadD6, Medium/long-chain-fatty-acid--CoA ligase FadD6 (O05307; physiological direction left-to-right; experimental; PMID:15984864); fadD19, Medium/long-chain-fatty-acid--CoA/3-oxocholest-4-en-26-oate--CoA ligase (P9WQ51; physiological direction left-to-right; experimental; PMID:15984864)
- Rattus norvegicus (Rat): Acsl5, Long-chain-fatty-acid--CoA ligase 5 (O88813; physiological direction left-to-right; experimental; PMID:9722683); Acsl1, Long-chain-fatty-acid--CoA ligase 1 (P18163; physiological direction left-to-right; by similarity); Acsl6, Long-chain-fatty-acid--CoA ligase 6 (P33124; physiological direction left-to-right; experimental; PMID:8973631); Acsl3, Fatty acid CoA ligase Acsl3 (Q63151; physiological direction left-to-right; experimental; PMID:8663269, PMID:9276691); Acsbg1, Long-chain-fatty-acid--CoA ligase ACSBG1 (Q924N5; physiological direction left-to-right; experimental; PMID:11381125)
- Saccharomyces cerevisiae (strain ATCC 204508 / S288c) (Baker's yeast): FAA1, Long-chain-fatty-acid--CoA ligase 1 (P30624; physiological direction left-to-right; experimental; PMID:8206942); FAA2, Long-chain-fatty-acid--CoA ligase 2 (P39518; physiological direction left-to-right; experimental; PMID:8206942)
- Thermus thermophilus (strain ATCC 27634 / DSM 579 / HB8): TTHA0604, Long-chain-fatty-acid--CoA ligase (Q5SKN9; physiological direction left-to-right; experimental; PMID:15145952)
- Bos taurus (Bovine): ACSBG1, Long-chain-fatty-acid--CoA ligase ACSBG1 (Q2KHW5; physiological direction left-to-right; by similarity); ACSM1, Acyl-coenzyme A synthetase ACSM1, mitochondrial (Q9BEA2; physiological direction left-to-right; by similarity)
- Cavia porcellus (Guinea pig): ACSL1, Long-chain-fatty-acid--CoA ligase 1 (Q9JID6; physiological direction left-to-right; by similarity)
- Macaca fascicularis (Crab-eating macaque) (Cynomolgus monkey): ACSBG1, Long-chain-fatty-acid--CoA ligase ACSBG1 (Q4R4P9; physiological direction left-to-right; by similarity)
- Pongo abelii (Sumatran orangutan) (Pongo pygmaeus abelii): ACSL3, Fatty acid CoA ligase Acsl3 (Q5R668; physiological direction left-to-right; by similarity)

Literature: PMID:15213221, PMID:12366803, PMID:19477415, PMID:18267944, PMID:9722683, PMID:16963437, PMID:8206942, PMID:11470804
